Mycothione (cpd08341) in ModelSEED biochemistry

formula C34H58N4O24S2, charge 0, mass 970.0; SMILES CC(=O)N[C@@H](CSSC[C@H](NC(C)=O)C(=O)N[C@H]1[C@@H](O[C@@H]2[C@H](O)[C@H](O)[C@@H](O)[C@H](O)[C@H]2O)O[C@H](CO)[C@@H](O)[C@@H]1O)C(=O)N[C@H]1[C@@H](O[C@@H]2[C@H](O)[C@H](O)[C@@H](O)[C@H](O)[C@H]2O)O[C@H](CO)[C@@H](O)[C@@H]1O; InChIKey YKSIHFDRGQQOCJ-LHHMOHDTSA-N

Synonyms: (2R,2'R)-3,3'-disulfanediylbis{2-(acetylamino)-N-[(2R,3R,4R,5S,6R)-4,5-dihydroxy-6-(hydroxymethyl)-2-{[(1S,2R,3R,4S,5S,6R)-2,3,4,5,6-pentahydroxycyclohexyl]oxy}tetrahydro-2H-pyran-3-yl]propanamide}; 2-acetylamino-3-[2-acetylamino-2-[[4,5-dihydroxy-6-(hydroxymethyl)-2-(2,3,4,5,6-pentahydroxycyclohexoxy)-tetrahydropyran-3-yl]carbamoyl]ethyl]disulfanyl-N-[4,5-dihydroxy-6-(hydroxymethyl)-2-(2,3,4,5,6-pentahydroxycyclohexoxy)-tetrahydropyran-3-yl]-propanamide; MSSM; mycothiol disulfide

KEGG C11502, G11175; MetaCyc MYCOTHIONE; ChEBI 16086

Formed in:
- NAD + 2 Mycothiol <=> NADH + H+ + Mycothione (rxn03981, EC 1.8.1.15)
- NADP + 2 Mycothiol <=> NADPH + H+ + Mycothione (rxn03982, EC 1.8.1.15)
- 2 Mycothiol + NAD-P-OR-NOP <=> H+ + Mycothione + NADH-P-OR-NOP (rxn17268, EC 1.8.1.15)
- Mycothiol + Mycothiol-mycoredoxin-mixed-disulfides <=> Mycothione + Mycoredoxins (rxn21472)
- H2O2 + 2 Mycothiol => 2 H2O + Mycothione (rxn26683)
- Mycothiol + Mycothiol-mycoredoxin-mixed-disulfides <=> Mycothione + L-Cysteine-Desulfurases (rxn45572)